Pathway figure: NLRP3 Inflammasome Pathway and Therapeutic Targets
Paper: Inflammation and Cardiovascular Disease: The Future. Natalie Arnold, et al. Eur Cardiol. 2021 Feb;16:e20. PMC8157394, F1
